terpinenol-4
Stomoxys calcitrans, Comparative Toxicogenomics Database, MeSH C034019

Effects on cell and tissue processes:
- terpinenol-4 results in increased chemosensory behavior (PMID 23564737)
- terpinenol-4 results in decreased flight behavior (PMID 23564737)
- terpinenol-4 results in increased positive regulation of chemorepellent activity (PMID 23564737)
- terpinenol-4 results in decreased positive regulation of host-seeking behavior (PMID 23564737)
- terpinenol-4 results in increased response to odorant, in Arthropod Antennae (PMID 23564737)
